MNXR176127: RXN-11670.c

Reaction: (9Z,12Z)-octadecadienoate + cumene hydroperoxide = (12R,13S)-epoxy-(9Z)-octadecenoate + 2-phenylpropan-2-ol
Mass and charge balanced.
Compounds:
- (9Z,12Z)-octadecadienoate (MNXM1108069; chebi:30245), C18H31O2, charge -1, SMILES CCCCC/C=C\C/C=C\CCCCCCCC(=O)[O-]
- cumene hydroperoxide (MNXM8468; chebi:78673), C9H12O2, charge 0, SMILES CC(C)(OO)C1=CC=CC=C1
- (12R,13S)-epoxy-(9Z)-octadecenoate (MNXM91839; chebi:194416), C18H31O3, charge -1, SMILES CCCCC[C@@H]1O[C@@H]1C/C=C\CCCCCCCC(=O)[O-]
- 2-phenylpropan-2-ol (MNXM9617; chebi:131607), C9H12O, charge 0, SMILES CC(C)(O)C1=CC=CC=C1
EC numbers: 1.11.-.-

The same reaction in each source database:
- ModelSEED rxn22040 (RXN-11670.c): Linoleate + cumene hydroperoxide = Vernolic acid + 1-hydroxycumene
